Possible Homo sapiens genes, matched automatically to the figure's text: VEGFB, VEGFA, EGF, VEGFC, MAPK3, TP53, VEGFD, MAPK13, MAPK10, MAPK12, MAPK8, PGF, MAPK11, MAPK14, MAPK9, MAPK1

Caption: Schematic representation of the main molecular and genetic alterations present in hepatocellular carcinoms (HCC). In many cases of HCC are present mutations in the TP53 gene which induces changes in the expression of the corresponding protein P53. It is also quite common to observe an over expression of vascular endothelial growth factor (VEGF) and epidermal growth factor (EGF), as well as a RAF-MEK-ERK/MAPK signaling pathway activation.
Paper: Targeting Hepatocellular Carcinoma: What did we Discover so Far?. Ana Filipa Brito, et al. Oncol Rev. 2016 Oct 10;10(2):302. PMC5136756, F1
Pathway figure: The main molecular and genetic alterations present in hepatocellular carcinoms (HCC)
